MNXR201086: reaction in the MetaNetX namespace

Reaction: GTP + ATP = 3',2'-cGAMP + 2 diphosphate
Mass and charge balanced.

The same reaction in each source database:
- Rhea 68344: GTP + ATP = 3',2'-cGAMP + 2 diphosphate
